# Tilsotolimod sodium (USAN)
KEGG drug D11505

Properties:
- Formula: C223H262N74O115P22S22Na22
- Exact mass: 7706.2761
- Mol weight: 7711.57
- Type: Antisense oligonucleotide

Efficacy:
- Antineoplastic, Toll-like receptor agonist

Targets:
- TLR9 (CD289)

Pathways of the targets:
- Toll-like receptor signaling pathway (hsa04620)

Classification:
- Target-based classification of drugs > Signaling molecules and receptors > Pattern recognition receptors > Toll-like receptors > TLR9 (CD289)

Comment:
- Oligonucleotide
- Chemical structure group: DG03024

Cross-references:
- CAS: 2089768-67-0
- PubChem: 384585481
